Plata2010_P_falciparum_iTH366 (BioModels MODEL1007060000): Cofactors NicotinateNicotinamideMetabolism
Organism: Plasmodium falciparum
7 reactions and 5 genes.

reaction | equation | compartment | EC | gene rule | PMID
NAD+_kinase | ATP_C10H12N5O13P3 + NAD+ → ADP_C10H12N5O10P2 + H_H + NADP+ | cytosol | 2.7.1.23 | - | -
nicotinate-nucleotide_adenylyltransferase | ATP_C10H12N5O13P3 + H_H + Nicotinate D ribonucleotide ⇌ Deamino NAD + Diphosphate_HO7P2 | cytosol | 2.7.7.18 | PF13_0159 | -
NAD+ synthase (glutamine-hydrolysing) | ATP_C10H12N5O13P3 + Deamino NAD + L Glutamine + H2O_H2O → AMP_C10H12N5O7P + L Glutamate + H_H + NAD+ + Diphosphate_HO7P2 | cytosol | 6.3.5.1 | PFI1310w | -
nicotinamidase | H2O_H2O + Nicotinamide_C6H6N2O → Nicotinate_C6H4NO2 + Ammonium_H4N | cytosol | 3.5.1.19 | PFC0910w | -
nicotinate_phosphoribosyltransferase | ATP_C10H12N5O13P3 + H2O_H2O + Nicotinate_C6H4NO2 + 5 Phospho alpha D ribose 1 diphosphate → ADP_C10H12N5O10P2 + Nicotinate D ribonucleotide + Phosphate_HO4P + Diphosphate_HO7P2 | cytosol | 2.4.2.11 | PFF1410c | -
NAD(P)+ transhydrogenase (B-specific) | Nicotinamide adenine dinucleotide reduced [cytosol] + NADP+ [cytosol] + 2 H_H [extraorganism] → 2 H_H [cytosol] + NAD+ [cytosol] + Nicotinamide adenine dinucleotide phosphate reduced [cytosol] | several | 1.6.1.1 | PF14_0508 | -
NAD(P)+ transhydrogenase (AB-specific) | NAD+ + Nicotinamide adenine dinucleotide phosphate reduced → Nicotinamide adenine dinucleotide reduced + NADP+ | cytosol | 1.6.1.2 | PF14_0508 | -

Genes: PFI1310w, PFF1410c, PFC0910w, PF13_0159, PF14_0508